# Myeloid cells
Organism: Homo sapiens
Source: UniProt tissue, tissue

Members (9):
1. ADGRE2, CLEC4A, GCNT1, LCP1, NKG7, NLRP10, S100A8, S100A9, SERPINB10